Ortholog: 20S proteasome subunit beta 8
KEGG ortholog K02740
Symbol: PSMB8, LMP7
EC: 3.4.25.1

Pathways:
* Proteasome (map03050)

Diseases:
* Autoinflammation lipodystrophy and dermatosis syndrome (H01741)
* Proteasome-associated autoinflammatory syndrome (H02532)

Functional classification:
* KEGG Orthology (KO) > Brite Hierarchies > Protein families: metabolism > Peptidases and inhibitors
* KEGG Orthology (KO) > Brite Hierarchies > Protein families: genetic information processing > Proteasome
* Enzymes > 3. Hydrolases > 3.4  Acting on peptide bonds (peptidases) > 3.4.25  Threonine endopeptidases > 3.4.25.1  proteasome endopeptidase complex
* Peptidases and inhibitors > Threonine peptidases > Family T1: proteasome family
* Proteasome > Eukaryotic proteasome > Core particles (20S proteasome) > beta type subunits

Genes in model organisms:
* Homo sapiens (human): PSMB8
* Mus musculus (house mouse): Psmb8
* Rattus norvegicus (rat): Psmb8
* Danio rerio (zebrafish): psmb8a

References:
* Strehl B et al. Interferon-gamma, the functional plasticity of the ubiquitin-proteasome system, and MHC class I antigen processing. Immunol Rev 207:19-30 (2005) doi:10.1111/j.0105-2896.2005.00308.x
* Kitamura A et al. A mutation in the immunoproteasome subunit PSMB8 causes autoinflammation and lipodystrophy in humans. J Clin Invest 121:4150-60 (2011) doi:10.1172/JCI58414
